Target family: Type XVII RTKs: ROS receptors
Class: catalytic receptor

Members:
1. c-ros oncogene 1, receptor tyrosine kinase: ROS1 (ROS proto-oncogene 1, receptor tyrosine kinase)